Organism: Homo sapiens
Source: Surfaceome, functional category of intercellular communication
Parent category: receptor

Members (5):
- CD302, LY75, MRC1, MRC2, PLA2R1

Category: macrophagemannoser